Reaction: H2O + Oxidized thioredoxin + Deoxynucleoside diphosphate <-> Reduced thioredoxin + NDP (SABIO-RK)